Caption: Potential association between ammonia accumulation and immunotherapy. (A) Ammonia accumulation resulting from glutamine metabolism can activate HIF-1α/P4HA1, thereby inhibiting the TCA cycle and the expansion of CD8+ T progenitor cells. Both ROS generated by oxidative stress and the mTOR pathway activated by glutamine metabolism can regulate RUNX2, further affecting CAR-T therapy. (B) Glutamine metabolism not only modulates the expression of immune checkpoints through the ROS-mediated PI3K/AKT pathway, but also influences the calcium/NF-κB signaling pathway by mediating GSH synthesis to regulate the expression of immune checkpoints. GSH, glutathione; ER, endoplasmic reticulum; SERCA, sarcoendoplasmic reticulum calcium ATPase; SSG, protein S-glutathionylation; TCA, tricarboxylic acid; P4HA1, prolyl 4-hydroxylase 1
Paper: Glutamine metabolism and ammonia death: targeted modulation for enhanced cancer immunotherapy. Fei Du, et al. Front Immunol. 2025;16(NA). PMC12484143, F5
Pathway figure: Association between ammonia accumulation and immunotherapy
